Organism: Homo sapiens

Regulation collected from pathway and interaction resources:
1. DENND3 (DENN domain-containing protein 3) activates [this gene product] [SIGNOR; PMID 25925668]
2. AR (Androgen receptor) regulates transcription of [this gene product] [HTRIdb; PMID 20610535]

Intercellular roles and location: intracellular

Target: RAB12
Identifier: Q6IQ22
Protein name: Ras-related protein Rab-12